gallium nitrate
organism not stated, Comparative Toxicogenomics Database, MeSH C027235

Gallium nitrate results in decreased activity of protein:
- SLC22A2, SLC6A12 (PMID 11669488)
